Eif2ak3 (MGI:MGI:1341830)
GO-CAM causal activity model. Organism: Mus musculus.

Annotated activities:
- Eif2ak3 acts causally upstream of or within protein autophosphorylation [PMID 9930704]
- Eif2ak3 acts causally upstream of or within bone mineralization [PMID 11997520]
- Eif2ak3 acts causally upstream of or within obsolete positive regulation of cysteine-type endopeptidase activity [PMID 10882126]
- Eif2ak3 acts causally upstream of or within protein phosphorylation [PMID 11997520]
- Eif2ak3 acts causally upstream of or within SREBP signaling pathway [PMID 18852460]
- Eif2ak3 acts causally upstream of or within fat cell differentiation (results in acquisition of features of adipocyte) [PMID 18852460]
- Eif2ak3 acts causally upstream of or within calcium-mediated signaling [PMID 16352659]
- Eif2ak3 acts causally upstream of or within insulin-like growth factor receptor signaling pathway [PMID 12865332]
- Eif2ak3 acts causally upstream of or within negative regulation of translation [PMID 16176978]
- Eif2ak3 acts causally upstream of or within negative regulation of apoptotic process [PMID 15542627]
- Eif2ak3 acts causally upstream of or within negative regulation of gene expression [PMID 23152784]
- Eif2ak3 acts causally upstream of or within regulation of fatty acid metabolic process [PMID 18852460]
- Eif2ak3 acts causally upstream of or within skeletal system development [PMID 11997520]
- Eif2ak3 acts causally upstream of or within positive regulation of protein binding [PMID 16352659]
- Eif2ak3 acts causally upstream of or within pancreas development [PMID 11997520]
- Eif2ak3 acts causally upstream of or within chondrocyte development [PMID 12865332]
- Eif2ak3 acts causally upstream of or within translation [PMID 12388085]
- Eif2ak3 acts causally upstream of or within endoplasmic reticulum organization [PMID 11430819]
- Eif2ak3 acts causally upstream of or within intrinsic apoptotic signaling pathway in response to endoplasmic reticulum stress [PMID 11430819]
- Eif2ak3 acts causally upstream of or within positive regulation of signal transduction [PMID 18852460]
- Eif2ak3 acts causally upstream of or within endoplasmic reticulum unfolded protein response [PMID 10882126]
- Eif2ak3 acts causally upstream of or within negative regulation of myelination [PMID 15911877]
- Eif2ak3 acts causally upstream of or within positive regulation of endoplasmic reticulum stress-induced intrinsic apoptotic signaling pathway [PMID 22240901]
- Eif2ak3 acts causally upstream of or within lactation [PMID 18852460]
- Eif2ak3 has protein binding; input Nfe2l2 [PMID 14517290]
- Eif2ak3 has protein kinase activity [PMID 14517290]
- Eif2ak3 has protein serine/threonine kinase activity [PMID 9930704]
Other statements:
- Eif2ak3 (located in cytoplasm) [PMID 11747369]
- Eif2ak3 (located in endoplasmic reticulum membrane) [PMID 9930704]
- Eif2ak3 (located in endoplasmic reticulum) [PMID 11430819]